RECON1: Transport, Mitochondrial
Organism: Homo sapiens
189 reactions and 30 genes.

- 4-Aminobutanoate [cytosol] <=> 4-Aminobutanoate [mitochondria]. 4 aminobutanoate mitochondrial transport via diffusion, no gene assigned.
- L-3-Amino-isobutanoate [mitochondria] => L-3-Amino-isobutanoate [cytosol]. 3-amino-isobutyrate transport, mitochondrial, no gene assigned.
- 4-Methyl-2-oxopentanoate [cytosol] + H+ [cytosol] => 4-Methyl-2-oxopentanoate [mitochondria] + H+ [mitochondria]. 4-methyl-2-oxopentanoate mitochondrial transport  via proton symport, no gene assigned.
- Pentaglutamyl folate (THF) [mitochondria] => Pentaglutamyl folate (THF) [cytosol]. 5-glutamyl-THF transport,m mitochondrial, no gene assigned.
- Haxglutamyl folate (DHF) [mitochondria] => Haxglutamyl folate (DHF) [cytosol]. 6-glutamyl-DHF transport,m mitochondrial, no gene assigned.
- Hexaglutamyl folate (THF) [mitochondria] => Hexaglutamyl folate (THF) [cytosol]. 6-glutamyl-THF transport,m mitochondrial, no gene assigned.
- 3-Methyl-2-oxobutanoate [cytosol] + H+ [cytosol] => 3-Methyl-2-oxobutanoate [mitochondria] + H+ [mitochondria]. 3-methyl-2-oxobutanoate mitochondrial transport via proton symport, no gene assigned.
- Heptaglutamyl folate (DHF) [mitochondria] => Heptaglutamyl folate (DHF) [cytosol]. 7-glutamyl-DHF transport,m mitochondrial, no gene assigned.
- 10-formyltetrahydrofolate-[Glu](7) [mitochondria] => 10-formyltetrahydrofolate-[Glu](7) [cytosol]. 7-glutamyl-10FTHF transport, mitochondrial, no gene assigned.
- Heptaglutamyl folate (THF) [mitochondria] => Heptaglutamyl folate (THF) [cytosol]. 7-glutamyl-THF transport,m mitochondrial, no gene assigned.
- (S)-3-Methyl-2-oxopentanoate [cytosol] + H+ [cytosol] => (S)-3-Methyl-2-oxopentanoate [mitochondria] + H+ [mitochondria]. 3-Methyl-2-oxopentanoate mitochondrial transport via proton symport, no gene assigned.
- 10-Formyltetrahydrofolate [cytosol] <=> 10-Formyltetrahydrofolate [mitochondria]. 10-Formyltetrahydrofolate mitochondrial transport via diffusion, no gene assigned.
- 11docrtsl c [cytosol] <=> 11docrtsl c [mitochondria]. 11-deoxycortisol intracellular transport, no gene assigned.
- 10-formyltetrahydrofolate-[Glu](5) [mitochondria] => 10-formyltetrahydrofolate-[Glu](5) [cytosol]. 5-glutamyl-10FTHF transport, mitochondrial, no gene assigned.
- 10-formyltetrahydrofolate-[Glu](6) [mitochondria] => 10-formyltetrahydrofolate-[Glu](6) [cytosol]. 6-glutamyl-10FTHF transport, mitochondrial, no gene assigned.
- 11-Deoxycorticosterone [cytosol] <=> 11-Deoxycorticosterone [mitochondria]. 11-deoxycorticosterone intracellular transport, no gene assigned.
- Aminoacetone [mitochondria] => Aminoacetone [cytosol]. Aminoacetone transport (mitochondrial), no gene assigned.
- 24R,25-Dihyoxyvitamin D2 [mitochondria] => 24R,25-Dihyoxyvitamin D2 [cytosol]. 24,25-Dihydroxyvitamin D2 transport from mitochondria, no gene assigned.
- 24R,25-Dihydroxyvitamin D3 [mitochondria] => 24R,25-Dihydroxyvitamin D3 [cytosol]. 24,25-Dihydroxyvitamin D3 transport from mitochondria, no gene assigned.
- Acetoacetate [cytosol] + H+ [cytosol] <=> Acetoacetate [mitochondria] + H+ [mitochondria]. Acetoacetate mitochondrial transport via H+ symport, encoded by SLC16A1.
- Acetaldehyde [mitochondria] <=> Acetaldehyde [cytosol]. Acetaldehyde mitochondrial diffusion, no gene assigned.
- O Acetylcarnitine [cytosol] => O Acetylcarnitine [mitochondria]. O acetylcarnintine transport into mitochondria via diffusion, encoded by SLC25A20.
- Acetone [cytosol] + H+ [cytosol] <=> Acetone [mitochondria] + H+ [mitochondria]. Acetone mitochondrial transport via proton symport, encoded by SLC16A1.
- Acetate [cytosol] + H+ [cytosol] <=> Acetate [mitochondria] + H+ [mitochondria]. Acetate mitochondrial transport via proton symport, no gene assigned.
- Adenosine [cytosol] <=> Adenosine [mitochondria]. Equilibrative nucleoside transporter, mitochondrial, encoded by SLC29A1.
- Aldstrn c [cytosol] <=> Aldstrn c [mitochondria]. Aldosterone intracellular transport, no gene assigned.
- S-Adenosyl-L-homocysteine [mitochondria] + S-Adenosyl-L-methionine [cytosol] <=> S-Adenosyl-L-homocysteine [cytosol] + S-Adenosyl-L-methionine [mitochondria]. S-Adenosyl-L-methionine reversible transport, mitochondrial, encoded by SLC25A26 or SLC25A26 or SLC25A26.
- ADP [cytosol] + ATP [mitochondria] => ADP [mitochondria] + ATP [cytosol]. ADP/ATP transporter, mitochondrial (EC 2.7.4.6), encoded by SLC25A6 or SLC25A5 or SLC25A4.
- Beta-Alanine [cytosol] <=> Beta-Alanine [mitochondria]. Beta-alanine transport, mitochondria, no gene assigned.
- (R)-3-Hydroxybutanoate [cytosol] + H+ [cytosol] <=> (R)-3-Hydroxybutanoate [mitochondria] + H+ [mitochondria]. (R)-3-Hydroxybutanoate mitochondrial transport via H+ symport, no gene assigned.
- Cob II alamin C62H88CoN13O14P [cytosol] => Cob II alamin C62H88CoN13O14P [mitochondria]. Cob(II)alamine transport, mitochondrial, encoded by MMAA.
- Calcitroic acid (D3) [mitochondria] => Calcitroic acid (D3) [cytosol]. Calcitroic acid transport from mitochondria, no gene assigned.
- CDP diacylglycerol (homo sapiens) [cytosol] <=> CDP diacylglycerol (homo sapiens) [mitochondria]. Intracellular transport, no gene assigned.
- Choline [cytosol] <=> Choline [mitochondria]. Choline transport via diffusion (cytosol to mitochondria), no gene assigned.
- Chsterol c [lysosome] <=> Chsterol c [mitochondria]. Cholesterol intracellular transport, encoded by STARD3.
- Chsterol c [endoplasmic reticulum] <=> Chsterol c [mitochondria]. Cholesterol intracellular transport, no gene assigned.
- Chsterol c [cytosol] <=> Chsterol c [mitochondria]. Cholesterol intracellular transport, no gene assigned.
- Citrate [cytosol] + Phosphoenolpyruvate [mitochondria] <=> Citrate [mitochondria] + Phosphoenolpyruvate [cytosol]. Citrate transport  mitochondrial, encoded by SLC25A1.
- Citrate [cytosol] + L-Malate [mitochondria] <=> Citrate [mitochondria] + L-Malate [cytosol]. Citrate transport  mitochondrial, encoded by SLC25A1.
- 2-Oxoglutarate [mitochondria] + L-Malate [cytosol] <=> 2-Oxoglutarate [cytosol] + L-Malate [mitochondria]. Dicarboxylate/tricarboxylate carrier (mal:akg), mitochondrial, encoded by SLC25A11.
- L-Malate [cytosol] + Sulfite [mitochondria] <=> L-Malate [mitochondria] + Sulfite [cytosol]. Malate:sulfite antiport, mitochondrial, encoded by SLC25A10.
- L-Malate [cytosol] + Sulfate [mitochondria] <=> L-Malate [mitochondria] + Sulfate [cytosol]. Malate:sulfate antiport, mitochondrial, encoded by SLC25A10.
- L-Malate [cytosol] + Thiosulfate [mitochondria] <=> L-Malate [mitochondria] + Thiosulfate [cytosol]. Malate:thiosulfate antiport, mitochondrial, encoded by SLC25A10.
- L-Malate [cytosol] + Phosphate [mitochondria] <=> L-Malate [mitochondria] + Phosphate [cytosol]. Malate transport  mitochondrial, encoded by SLC25A10.
- Fumarate [cytosol] + Thiosulfate [mitochondria] <=> Fumarate [mitochondria] + Thiosulfate [cytosol]. Fumarate:thiosulfate antiport, mitochondrial, encoded by SLC25A10.
- Fumarate [cytosol] + Sulfite [mitochondria] <=> Fumarate [mitochondria] + Sulfite [cytosol]. Fumarate:sulfite antiport, mitochondrial, encoded by SLC25A10.
- Fumarate [cytosol] + Sulfate [mitochondria] <=> Fumarate [mitochondria] + Sulfate [cytosol]. Fumarate:sulfate antiport, mitochondrial, encoded by SLC25A10.
- Fumarate [cytosol] + Phosphate [mitochondria] <=> Fumarate [mitochondria] + Phosphate [cytosol]. Fumarate transport, mitochondrial, encoded by SLC25A10.
- Hydrogen cyanide [cytosol] <=> Hydrogen cyanide [mitochondria]. Cyanide transport via diffusion (mitochondrial), no gene assigned.
- Cytidine [cytosol] <=> Cytidine [mitochondria]. Cytidine facilated transport in mitochondria, encoded by SLC29A1.
- N,N-Dimethylglycine [cytosol] <=> N,N-Dimethylglycine [mitochondria]. Dimethylglycine transport via diffusion (cytosol to mitochondria), no gene assigned.
- ADP [mitochondria] + DATP [cytosol] => ADP [cytosol] + DATP [mitochondria]. DATP transport via ADP antiport, encoded by SLC25A19.
- ATP [mitochondria] + DATP [cytosol] => ATP [cytosol] + DATP [mitochondria]. DATP transport via ATP antiport, encoded by SLC25A19.
- Biotin [cytosol] + H+ [cytosol] <=> Biotin [mitochondria] + H+ [mitochondria]. Biotin reversible transport via proton symport, mitochondria, encoded by SLC16A1.
- Butyrate (n-C4:0) [cytosol] + H+ [cytosol] <=> Butyrate (n-C4:0) [mitochondria] + H+ [mitochondria]. Butyrate mitochondrial transport via proton symport, reversible, encoded by SLC16A1.
- CO2 [cytosol] <=> CO2 [mitochondria]. CO2 transport  diffusion   mitochondrial, no gene assigned.
- Coenzyme A [cytosol] <=> Coenzyme A [mitochondria]. CoA transporter  mitochondrial   irreversible, encoded by SLC25A16.
- L-Carnitine [mitochondria] => L-Carnitine [cytosol]. L carnitine transport out of mitochondria via diffusion, encoded by SLC25A20.
- Crtsl c [cytosol] <=> Crtsl c [mitochondria]. Cortisol intracellular transport, no gene assigned.
- Corticosterone [cytosol] <=> Corticosterone [mitochondria]. Corticosterone intracellular transport, no gene assigned.
- All trans Decaprenyl diphosphate [cytosol] <=> All trans Decaprenyl diphosphate [mitochondria]. Lipid, flip-flop intracellular transport, no gene assigned.
- Deoxyguanosine [cytosol] <=> Deoxyguanosine [mitochondria]. Deoyguanosine transport in mitochondria, no gene assigned.
- 7,8-Dihydrofolate [cytosol] <=> 7,8-Dihydrofolate [mitochondria]. Dihydrofolate reversible mitochondrial transport, no gene assigned.
- ADP [mitochondria] + DUTP [cytosol] => ADP [cytosol] + DUTP [mitochondria]. DUTP transport via ADP antiport, encoded by SLC25A19.
- ATP [mitochondria] + DUTP [cytosol] => ATP [cytosol] + DUTP [mitochondria]. DUTP transport via ATP antiport, encoded by SLC25A19.
- ATP [mitochondria] + DTTP [cytosol] => ATP [cytosol] + DTTP [mitochondria]. DTTP transport via ATP antiport, encoded by SLC25A19.
- ADP [mitochondria] + DTTP [cytosol] => ADP [cytosol] + DTTP [mitochondria]. DTTP transport via ADP antiport, encoded by SLC25A19.
- ADP [mitochondria] + DCTP [cytosol] => ADP [cytosol] + DCTP [mitochondria]. DCTP transport via ADP antiport, encoded by SLC25A19.
- ATP [mitochondria] + DCTP [cytosol] => ATP [cytosol] + DCTP [mitochondria]. DCTP transport via ATP antiport, encoded by SLC25A19.
- ATP [mitochondria] + DGTP [cytosol] => ATP [cytosol] + DGTP [mitochondria]. DGTP transport via ATP antiport, encoded by SLC25A19.
- ADP [mitochondria] + DGTP [cytosol] => ADP [cytosol] + DGTP [mitochondria]. DGTP transport via ADP antiport, encoded by SLC25A19.
- H+ [cytosol] + D-Lactate [cytosol] <=> H+ [mitochondria] + D-Lactate [mitochondria]. D lactate transport  mitochondrial, encoded by SLC16A1.
- L-Arginine [cytosol] + H+ [mitochondria] <=> L-Arginine [mitochondria] + H+ [cytosol]. Arginine mitochondrial transport via ornithine carrier, encoded by SLC25A15 or SLC25A2.
- Formaldehyde [mitochondria] <=> Formaldehyde [cytosol]. Formaldehyde transport via diffusion (mitochondrial), no gene assigned.
- L-Asparagine [cytosol] => L-Asparagine [mitochondria]. L-asparagine transport, mitochondrial, no gene assigned.
- Fe2+ [cytosol] + H+ [cytosol] => Fe2+ [mitochondria] + H+ [mitochondria]. Iron (II) transport, no gene assigned.
- Formate [mitochondria] <=> Formate [cytosol]. Formate mitochondrial transport, no gene assigned.
- L-Glutamine [cytosol] => L-Glutamine [mitochondria]. L-glutamine transport via electroneutral transporter, no gene assigned.
- Glycine [cytosol] <=> Glycine [mitochondria]. Glycine passive transport to mitochondria, no gene assigned.
- L-Glutamate [cytosol] + H+ [cytosol] <=> L-Glutamate [mitochondria] + H+ [mitochondria]. Amino acid transporter (glu-L), mitochondrial, encoded by SLC25A12 or SLC25A13 or SLC25A22 or SLC25A18.
- L-Aspartate [mitochondria] + L-Glutamate [cytosol] + H+ [cytosol] <=> L-Aspartate [cytosol] + L-Glutamate [mitochondria] + H+ [mitochondria]. Aspartate-glutamate mitochondrial shuttle, encoded by SLC25A13 or SLC25A12.
- 3-Sulfino-L-alanine [mitochondria] + L-Aspartate [cytosol] <=> 3-Sulfino-L-alanine [cytosol] + L-Aspartate [mitochondria]. Cysteinesulfinate-aspartate mitochondrial shuttle, encoded by SLC25A12 or SLC25A13.
- Glyoxylate [cytosol] <=> Glyoxylate [mitochondria]. Glyoxylate transport, mitochondrial, no gene assigned.
- Glycine betaine [mitochondria] <=> Glycine betaine [cytosol]. Glycine betaine transport via diffusion (mitochondria to cytosol), no gene assigned.
- Glycerol 3-phosphate [cytosol] => Glycerol 3-phosphate [mitochondria]. Glycerol 3 phosphate shuttle, no gene assigned.
- Guanosine [cytosol] <=> Guanosine [mitochondria]. Guanosine facilated transport in mitochondria, encoded by SLC29A1.
- Glycerol [cytosol] <=> Glycerol [mitochondria]. Glycerol transport, no gene assigned.
- Hydrogen peroxide [cytosol] <=> Hydrogen peroxide [mitochondria]. Hydrogen peroxide transport via diffusion, mitochondria, no gene assigned.
- H2O [cytosol] <=> H2O [mitochondria]. H2O transport  mitochondrial, encoded by AQP8.
- Hydroxymethylglutaryl CoA [cytosol] <=> Hydroxymethylglutaryl CoA [mitochondria]. Hydroxymethylglutaryl CoA reversible mitochondrial transport, no gene assigned.
- H+ [cytosol] => H+ [mitochondria]. Uncoupling protein, encoded by UCP2 or UCP1 or UCP3 or UCP3 or SLC25A14 or SLC25A27 or SLC25A14.
- L-Isoleucine [mitochondria] <=> L-Isoleucine [cytosol]. Isoleucine transport from mitochondria to cytosol, no gene assigned.
- Inosine [cytosol] <=> Inosine [mitochondria]. Inosine facilated transport in mitochondria, encoded by SLC29A1.
- L-Lactate [cytosol] => L-Lactate [mitochondria]. L-lactate transport via diffusion (cytosol to mitochondria), encoded by AQP9.
- H+ [cytosol] + L-Lactate [cytosol] <=> H+ [mitochondria] + L-Lactate [mitochondria]. L lactate transport  mitochondrial, encoded by SLC16A1.
- H+ [mitochondria] + L-Lysine [cytosol] <=> H+ [cytosol] + L-Lysine [mitochondria]. Lysine mitochondrial transport via ornithine carrier, encoded by SLC25A15 or SLC25A2.
- N-Acetyl-L-aspartate [mitochondria] => N-Acetyl-L-aspartate [cytosol]. N-acetyl-L-aspartate transport (mitochondria to cytosol), no gene assigned.
- L-Leucine [cytosol] <=> L-Leucine [mitochondria]. Leucine mitochondrial transport, no gene assigned.
- Superoxide anion [cytosol] <=> Superoxide anion [mitochondria]. Superoxide anion transport via diffusion (mitochondria), no gene assigned.
- O2 [cytosol] <=> O2 [mitochondria]. O2 transport  diffusion, no gene assigned.
- Octanoyl-CoA (n-C8:0CoA) [cytosol] => Octanoyl-CoA (n-C8:0CoA) [mitochondria]. Octanoyl-CoA transport, diffusion, no gene assigned.
- H+ [cytosol] + Ornithine [mitochondria] <=> H+ [mitochondria] + Ornithine [cytosol]. Ornithine mitochondrial transport via proton antiport, encoded by SLC25A15 or SLC25A2.
- L-Citrulline [cytosol] + H+ [cytosol] + Ornithine [mitochondria] <=> L-Citrulline [mitochondria] + H+ [mitochondria] + Ornithine [cytosol]. Ornithine mitochondrial transport exchange with citruline, encoded by SLC25A15 or SLC25A2.
- L-Citrulline [mitochondria] <=> L-Citrulline [cytosol]. Citrulline transport via diffusion, mitochondria, encoded by SLC25A15 or SLC25A2.
- ATP [cytosol] + H2O [cytosol] + Phosphatidylethanolamine (homo sapiens) [cytosol] => ADP [cytosol] + H+ [cytosol] + Phosphatidylethanolamine (homo sapiens) [mitochondria] + Phosphate [cytosol]. Phosphatidylethanolamine flippase, encoded by ATP8A1 or ATP10A.
- Phosphatidylethanolamine (homo sapiens) [cytosol] <=> Phosphatidylethanolamine (homo sapiens) [mitochondria]. Phosphatidylethanolamine scramblase, no gene assigned.
- Protoheme [mitochondria] <=> Protoheme [cytosol]. Protoheme transport (mitochondria), no gene assigned.
- H+ [cytosol] + Phosphate [cytosol] <=> H+ [mitochondria] + Phosphate [mitochondria]. Phosphate transporter  mitochondrial, encoded by SLC25A3 or SLC25A3 or SLC25A3 or SLC25A3.
- L-Proline [cytosol] <=> L-Proline [mitochondria]. L proline transport  mitochondrial, no gene assigned.
- Propionate (n-C3:0) [cytosol] => Propionate (n-C3:0) [mitochondria]. Propanoate transport, mitochondria, no gene assigned.
- ATP [cytosol] + H2O [cytosol] + Phosphatidylserine (homo sapiens) [cytosol] => ADP [cytosol] + H+ [cytosol] + Phosphate [cytosol] + Phosphatidylserine (homo sapiens) [mitochondria]. Phosphatidylserine flippase, encoded by ATP8A1 or ATP10A.
- Prgnlone c [cytosol] <=> Prgnlone c [mitochondria]. Pregnenolone intracellular transport, no gene assigned.
- Pyridoxamine 5'-phosphate [cytosol] <=> Pyridoxamine 5'-phosphate [mitochondria]. Pyridoxamine 5'-phosphate transport via diffusion, mitochondrial, no gene assigned.
- H+ [cytosol] + Pyruvate [cytosol] <=> H+ [mitochondria] + Pyruvate [mitochondria]. Pyruvate mitochondrial transport via proton symport, encoded by SLC16A1.
- Pyridoxal 5'-phosphate [cytosol] <=> Pyridoxal 5'-phosphate [mitochondria]. Pyridoxal 5'-phosphate transport via diffusion, mitochondrial, no gene assigned.
- ATP [cytosol] + H2O [cytosol] + Phosphatidylcholine (homo sapiens) [mitochondria] => ADP [cytosol] + H+ [cytosol] + Phosphatidylcholine (homo sapiens) [cytosol] + Phosphate [cytosol]. Phosphatidylcholine flippase, encoded by ATP10A.
- Sarcosine [cytosol] => Sarcosine [mitochondria]. Sarcosine transport (mitochondrial), no gene assigned.
- Phosphate [mitochondria] + Succinate [cytosol] <=> Phosphate [cytosol] + Succinate [mitochondria]. Succinate transport  mitochondrial, encoded by SLC25A10.
- H+ [cytosol] + Thiamin [cytosol] => H+ [mitochondria] + Thiamin [mitochondria]. Thiamine transport in via proton symport, mitochondrial, no gene assigned.
- Thiocyanate [mitochondria] => Thiocyanate [cytosol]. Thiocyanate transport via diffusion (mitochondrial), no gene assigned.
- 5,6,7,8-Tetrahydrofolate [cytosol] <=> 5,6,7,8-Tetrahydrofolate [mitochondria]. 5,6,7,8-Tetrahydrofolate transport, diffusion, mitochondrial, no gene assigned.
- Hydroxide ion [mitochondria] + Thiamin monophosphate [cytosol] <=> Hydroxide ion [cytosol] + Thiamin monophosphate [mitochondria]. Thiamine monophosphate transport, mitochondrial, no gene assigned.
- 2 Hydroxide ion [mitochondria] + Thiamine diphosphate [cytosol] => 2 Hydroxide ion [cytosol] + Thiamine diphosphate [mitochondria]. Thiamine diphosphate transport in via anion antiport, mitochondria, no gene assigned.
- Thymidine [cytosol] <=> Thymidine [mitochondria]. Thymd transport, encoded by SLC29A1.
- Uridine [cytosol] <=> Uridine [mitochondria]. Uridine facilated transport in mitochondria, encoded by SLC29A1.
- L-Valine [cytosol] <=> L-Valine [mitochondria]. Valine reversible mitochondrial transport, no gene assigned.
- Vitamin D2; ergocalciferol [mitochondria] <=> Vitamin D2; ergocalciferol [cytosol]. Vitamin D2 transport from mitochondria, no gene assigned.
- 27-Hydroxycholesterol [endoplasmic reticulum] <=> 27-Hydroxycholesterol [mitochondria]. 27 hydroxy cholesterol transport, no gene assigned.
- 3alpha,7alpha-Dihydroxy-5beta-cholestane [cytosol] <=> 3alpha,7alpha-Dihydroxy-5beta-cholestane [mitochondria]. Lipid, flip-flop intracellular transport, no gene assigned.
- 3alpha,7alpha,12alpha-Trihydroxy-5beta-cholestane [cytosol] <=> 3alpha,7alpha,12alpha-Trihydroxy-5beta-cholestane [mitochondria]. Lipid, flip-flop intracellular transport, no gene assigned.
- 25-Hydroxyvitamin D2 [cytosol] => 25-Hydroxyvitamin D2 [mitochondria]. 25-hydroxyvitamin D2 transport in mitochondria, no gene assigned.
- 25-Hydroxyvitamin D2 [mitochondria] => 25-Hydroxyvitamin D2 [cytosol]. 25-hydroxyvitamin D2 transport from mitochondria, no gene assigned.
- 25-Hydroxyvitamin D3 [cytosol] => 25-Hydroxyvitamin D3 [mitochondria]. 25-hydroxyvitamin D3 transport in mitochondria, no gene assigned.
- 25-Hydroxyvitamin D3 [mitochondria] => 25-Hydroxyvitamin D3 [cytosol]. 25-hydroxyvitamin D3 transport from mitochondria, no gene assigned.
- DADP [cytosol] + DCDP [mitochondria] => DADP [mitochondria] + DCDP [cytosol]. DADP transport via dCDP antiport, encoded by SLC25A19.
- DADP [mitochondria] + DUDP [cytosol] => DADP [cytosol] + DUDP [mitochondria]. DUDP transport via dADP antiport, encoded by SLC25A19.
- DADP [cytosol] + DGDP [mitochondria] => DADP [mitochondria] + DGDP [cytosol]. DADP transport via dGDP antiport, encoded by SLC25A19.
- DADP [mitochondria] + DTDP [cytosol] => DADP [cytosol] + DTDP [mitochondria]. DTDP transport via dADP antiport, encoded by SLC25A19.
- ADP [mitochondria] + DADP [cytosol] => ADP [cytosol] + DADP [mitochondria]. DADP transport via ADP antiport, encoded by SLC25A19.
- DADP [mitochondria] + DCDP [cytosol] => DADP [cytosol] + DCDP [mitochondria]. DCDP transport via dADP antiport, encoded by SLC25A19.
- ATP [mitochondria] + DADP [cytosol] => ATP [cytosol] + DADP [mitochondria]. DADP transport via ATP antiport, encoded by SLC25A19.
- DADP [mitochondria] + DGDP [cytosol] => DADP [cytosol] + DGDP [mitochondria]. DGDP transport via dADP antiport, encoded by SLC25A19.
- DADP [cytosol] + DUDP [mitochondria] => DADP [mitochondria] + DUDP [cytosol]. DADP transport via dUDP antiport, encoded by SLC25A19.
- DADP [mitochondria] + DUTP [cytosol] => DADP [cytosol] + DUTP [mitochondria]. DUTP transport via dADP antiport, encoded by SLC25A19.
- DADP [cytosol] + DTDP [mitochondria] => DADP [mitochondria] + DTDP [cytosol]. DADP transport via dTDP antiport, encoded by SLC25A19.
- DADP [mitochondria] + DTTP [cytosol] => DADP [cytosol] + DTTP [mitochondria]. DTTP transport via dADP antiport, encoded by SLC25A19.
- DADP [mitochondria] + DCTP [cytosol] => DADP [cytosol] + DCTP [mitochondria]. DCTP transport via dADP antiport, encoded by SLC25A19.
- DADP [mitochondria] + DGTP [cytosol] => DADP [cytosol] + DGTP [mitochondria]. DGTP transport via dADP antiport, encoded by SLC25A19.
- DADP [mitochondria] + DATP [cytosol] => DADP [cytosol] + DATP [mitochondria]. Deoxynucleotide carrier (datp), mitochondrial, encoded by SLC25A19.
- ATP [mitochondria] + DTDP [cytosol] => ATP [cytosol] + DTDP [mitochondria]. DTDP transport via ATP antiport, encoded by SLC25A19.
- DTDP [mitochondria] + DUDP [cytosol] => DTDP [cytosol] + DUDP [mitochondria]. DUDP transport via dTDP antiport, encoded by SLC25A19.
- ADP [mitochondria] + DTDP [cytosol] => ADP [cytosol] + DTDP [mitochondria]. DTDP transport via ADP antiport, encoded by SLC25A19.
- DCDP [cytosol] + DTDP [mitochondria] => DCDP [mitochondria] + DTDP [cytosol]. DCDP transport via dTDP antiport, encoded by SLC25A19.
- DCDP [mitochondria] + DUDP [cytosol] => DCDP [cytosol] + DUDP [mitochondria]. DUDP transport via dCDP antiport, encoded by SLC25A19.
- DCDP [cytosol] + DUDP [mitochondria] => DCDP [mitochondria] + DUDP [cytosol]. DCDP transport via dUDP antiport, encoded by SLC25A19.
- DCDP [mitochondria] + DTDP [cytosol] => DCDP [cytosol] + DTDP [mitochondria]. DTDP transport via dCDP antiport, encoded by SLC25A19.
- DCDP [cytosol] + DGDP [mitochondria] => DCDP [mitochondria] + DGDP [cytosol]. DCDP transport via dGDP antiport, encoded by SLC25A19.
- DCDP [mitochondria] + DGDP [cytosol] => DCDP [cytosol] + DGDP [mitochondria]. DGDP transport via dCDP antiport, encoded by SLC25A19.
- ADP [mitochondria] + DCDP [cytosol] => ADP [cytosol] + DCDP [mitochondria]. DCDP transport via ADP antiport, encoded by SLC25A19.
- DATP [cytosol] + DCDP [mitochondria] => DATP [mitochondria] + DCDP [cytosol]. DATP transport via dCDP antiport, encoded by SLC25A19.
- ATP [mitochondria] + DCDP [cytosol] => ATP [cytosol] + DCDP [mitochondria]. DCDP transport via ATP antiport, encoded by SLC25A19.
- DCDP [mitochondria] + DUTP [cytosol] => DCDP [cytosol] + DUTP [mitochondria]. DUTP transport via dCDP antiport, encoded by SLC25A19.
- DCDP [mitochondria] + DTTP [cytosol] => DCDP [cytosol] + DTTP [mitochondria]. DTTP transport via dCDP antiport, encoded by SLC25A19.
- DCDP [mitochondria] + DCTP [cytosol] => DCDP [cytosol] + DCTP [mitochondria]. Deoxynucleotide carrier (dctp), mitochondrial, encoded by SLC25A19.
- DCDP [mitochondria] + DGTP [cytosol] => DCDP [cytosol] + DGTP [mitochondria]. DGTP transport via dCDP antiport, encoded by SLC25A19.
- DGDP [mitochondria] + DUDP [cytosol] => DGDP [cytosol] + DUDP [mitochondria]. DUDP transport via dGDP antiport, encoded by SLC25A19.
- ATP [mitochondria] + DGDP [cytosol] => ATP [cytosol] + DGDP [mitochondria]. DGDP transport via ATP antiport, encoded by SLC25A19.
- DGDP [mitochondria] + DTDP [cytosol] => DGDP [cytosol] + DTDP [mitochondria]. DTDP transport via dGTP antiport, encoded by SLC25A19.
- DGDP [cytosol] + DUDP [mitochondria] => DGDP [mitochondria] + DUDP [cytosol]. DGDP transport via dUDP antiport, encoded by SLC25A19.
- DGDP [mitochondria] + DUTP [cytosol] => DGDP [cytosol] + DUTP [mitochondria]. DUTP transport via dGDP antiport, encoded by SLC25A19.
- DGDP [cytosol] + DTDP [mitochondria] => DGDP [mitochondria] + DTDP [cytosol]. DGDP transport via dTDP antiport, encoded by SLC25A19.
- DGDP [mitochondria] + DTTP [cytosol] => DGDP [cytosol] + DTTP [mitochondria]. DTTP transport via dGDP antiport, encoded by SLC25A19.
- DCTP [cytosol] + DGDP [mitochondria] => DCTP [mitochondria] + DGDP [cytosol]. DCTP transport via dGDP antiport, encoded by SLC25A19.
- DGDP [mitochondria] + DGTP [cytosol] => DGDP [cytosol] + DGTP [mitochondria]. DGTP transport via dGDP antiport, encoded by SLC25A19.
- DATP [cytosol] + DGDP [mitochondria] => DATP [mitochondria] + DGDP [cytosol]. DATP transport via dGDP antiport, encoded by SLC25A19.
- DTDP [cytosol] + DUDP [mitochondria] => DTDP [mitochondria] + DUDP [cytosol]. DTDP transport via dUDP antiport, encoded by SLC25A19.
- DTDP [mitochondria] + DUTP [cytosol] => DTDP [cytosol] + DUTP [mitochondria]. DUTP transport via dTDP antiport, encoded by SLC25A19.
- DTDP [mitochondria] + DTTP [cytosol] => DTDP [cytosol] + DTTP [mitochondria]. Deoxynucleotide carrier (dttp), mitochondrial, encoded by SLC25A19.
- DATP [cytosol] + DTDP [mitochondria] => DATP [mitochondria] + DTDP [cytosol]. DATP transport via dTDP antiport, encoded by SLC25A19.
- DGTP [cytosol] + DTDP [mitochondria] => DGTP [mitochondria] + DTDP [cytosol]. DGTP transport via dTDP antiport, encoded by SLC25A19.
- ADP [mitochondria] + DUDP [cytosol] => ADP [cytosol] + DUDP [mitochondria]. DUDP transport via ADP antiport, encoded by SLC25A19.
- DUDP [mitochondria] + DUTP [cytosol] => DUDP [cytosol] + DUTP [mitochondria]. DUTP transport via dUDP antiport, encoded by SLC25A19.
- ATP [mitochondria] + DUDP [cytosol] => ATP [cytosol] + DUDP [mitochondria]. DUDP transport via ATP antiport, encoded by SLC25A19.
- DTTP [cytosol] + DUDP [mitochondria] => DTTP [mitochondria] + DUDP [cytosol]. DTTP transport via dUDP antiport, encoded by SLC25A19.
- DATP [cytosol] + DUDP [mitochondria] => DATP [mitochondria] + DUDP [cytosol]. DATP transport via dUDP antiport, encoded by SLC25A19.
- DCTP [cytosol] + DUDP [mitochondria] => DCTP [mitochondria] + DUDP [cytosol]. DCTP transport via dUDP antiport, encoded by SLC25A19.
- DGTP [cytosol] + DUDP [mitochondria] => DGTP [mitochondria] + DUDP [cytosol]. DGTP transport via dUDP antiport, encoded by SLC25A19.
- Calciol; (+)-Vitamin D3 [mitochondria] => Calciol; (+)-Vitamin D3 [cytosol]. Vitamin D3 transport from mitochondria, no gene assigned.
- Calciol; (+)-Vitamin D3 [cytosol] => Calciol; (+)-Vitamin D3 [mitochondria]. Vitamin D3 transport in mitochondria, no gene assigned.

Genes: SLC25A12, SLC25A13, SLC16A1, SLC25A20, SLC29A1, SLC25A11, SLC25A26, SLC25A6, SLC25A5, SLC25A4, MMAA, STARD3, SLC25A15, SLC25A2, SLC25A1, SLC25A19, SLC25A16, SLC25A10, SLC25A22, SLC25A18, AQP8, UCP2, UCP1, UCP3, SLC25A14, SLC25A27, AQP9, ATP8A1, ATP10A, SLC25A3